MNXR199859: reaction in the MetaNetX namespace

Reaction: acetyl-CoA + a mannosylerythritol lipid D = a mannosylerythritol lipid B + CoA
Mass and charge balanced.
Compounds:
- acetyl-CoA (MNXM1104266; chebi:57288), C23H34N7O17P3S, charge -4, SMILES CC(=O)SCCNC(=O)CCNC(=O)[C@H](O)C(C)(C)COP(=O)([O-])OP(=O)([O-])OC[C@H]1O[C@@H](N2C=NC3=C2N=CN=C3N)[C@H](O)[C@@H]1OP(=O)([O-])[O-]
- a mannosylerythritol lipid D (MNXM1562772; metacycM:CPD-25643), C12H18O11*2, charge 0, SMILES [*]C(=O)OC1[C@H](O)[C@@H](CO)O[C@@H](OC[C@H](O)[C@H](O)CO)[C@H]1OC([*])=O
- a mannosylerythritol lipid B (MNXM1562770; metacycM:CPD-25641), C14H20O12*2, charge 0, SMILES [*]C(=O)OC1[C@H](O)[C@@H](COC(C)=O)O[C@@H](OC[C@H](O)[C@H](O)CO)[C@H]1OC([*])=O
- CoA (MNXM727276; chebi:57287), C21H32N7O16P3S, charge -4, SMILES CC(C)(COP(=O)([O-])OP(=O)([O-])OC[C@H]1O[C@@H](N2C=NC3=C2N=CN=C3N)[C@H](O)[C@@H]1OP(=O)([O-])[O-])[C@@H](O)C(=O)NCCC(=O)NCCS
EC numbers: 2.3.1

The same reaction in each source database:
- MetaCyc RXN-23184: acetyl-CoA + a mannosylerythritol lipid D => a mannosylerythritol lipid B + coenzyme A
